ASFV pE199L-mediated suppression of innate immunity through mitophagy to increase viral replication
African swine fever virus pE199L, as a mitophagy receptor, suppresses antiviral innate immunity to promote viral replication. Xiaoxuan Li, et al. Autophagy. 2026 Apr 11;22(7). PMC13285548, F10

Model of ASFV pE199L-mediated suppression of innate immunity through mitophagy to increase viral replication. ASFV pE199L drives mitophagy by dual mechanisms: by promoting DNM1L/Drp1-dependent mitochondrial fission and by functioning as a viral mitophagy receptor that directly recruits LC3, facilitating the degradation of TBK1 and MAVS, key adaptors of the CGAS-STING1 and RLR-MAVS pathways, thereby inhibiting interferon responses and enabling robust ASFV replication

Possible Homo sapiens genes, matched automatically to the figure's text: POLI, CGAS, IKBKE, IRF3, MAVS, PIR, PRKN
